Curated chemical-gene interactions, Comparative Toxicogenomics Database
Organism: Mus musculus

The compound results in decreased activity of protein:
- Scd1 (PMID 21661758)

Compound: (5-(3-(4-(2-bromo-5-fluorophenoxy)piperidin-1-yl)isoxazol-5-yl)-2H-tetrazol-2-yl)acetic acid (MeSH C561635)
